furafylline
Macaca fuscata, Comparative Toxicogenomics Database, MeSH C050131

Furafylline results in decreased activity of protein:
- CYP1A2 (PMID 15766918)
